Pathway: dTTP biosynthesis
Organism: Bacillus cereus (strain ATCC 14579 / DSM 31 / CCUG 7414 / JCM 2152 / NBRC 15305 / NCIMB 9373 / NCTC 2599 / NRRL B-3711)

Class: Pyrimidine metabolism

Member: Thymidylate synthase, gene thyA (BC_2191), UniProt Q81E05, EC 2.1.1.45
  dUMP + (6R)-5,10-methylene-5,6,7,8-tetrahydrofolate = 7,8-dihydrofolate + dTMP [RHEA:12104]
  Location: Cytoplasm
  Function: Catalyzes the reductive methylation of 2'-deoxyuridine-5'-monophosphate (dUMP) to 2'-deoxythymidine-5'-monophosphate (dTMP) while utilizing 5,10-methylenetetrahydrofolate (mTHF) as the methyl donor and reductant in the reaction, yielding dihydrofolate (DHF) as a by-product. This enzymatic reaction provides an intracellular de novo source of dTMP, an essential precursor for DNA biosynthesis.
  Evidence for the pathway: by sequence model
